Organism: Tolumonas auensis (strain DSM 9187 / NBRC 110442 / TA 4)

Sub-pathway: 5-formamido-1-(5-phospho-D-ribosyl)imidazole-4-carboxamide from 5-amino-1-(5-phospho-D-ribosyl)imidazole-4-carboxamide (10-formyl THF route)
Step 1 of 1: Bifunctional purine biosynthesis protein PurH, gene purH (Tola_0541), UniProt C4LA41, EC 2.1.2.3, 3.5.4.10
  (6R)-10-formyltetrahydrofolate + 5-amino-1-(5-phospho-beta-D-ribosyl)imidazole-4-carboxamide = 5-formamido-1-(5-phospho-D-ribosyl)imidazole-4-carboxamide + (6S)-5,6,7,8-tetrahydrofolate [RHEA:22192]
  IMP + H2O = 5-formamido-1-(5-phospho-D-ribosyl)imidazole-4-carboxamide [RHEA:18445]
  Evidence for the pathway: by sequence model

Sub-pathway: IMP from 5-formamido-1-(5-phospho-D-ribosyl)imidazole-4-carboxamide
Step 1 of 1: Bifunctional purine biosynthesis protein PurH, gene purH (Tola_0541), UniProt C4LA41, EC 2.1.2.3, 3.5.4.10
  (6R)-10-formyltetrahydrofolate + 5-amino-1-(5-phospho-beta-D-ribosyl)imidazole-4-carboxamide = 5-formamido-1-(5-phospho-D-ribosyl)imidazole-4-carboxamide + (6S)-5,6,7,8-tetrahydrofolate [RHEA:22192]
  IMP + H2O = 5-formamido-1-(5-phospho-D-ribosyl)imidazole-4-carboxamide [RHEA:18445]
  Evidence for the pathway: by sequence model

Sub-pathway: N(2)-formyl-N(1)-(5-phospho-D-ribosyl)glycinamide from N(1)-(5-phospho-D-ribosyl)glycinamide (formate route)
Step 1 of 1: Formate-dependent phosphoribosylglycinamide formyltransferase, gene purT (Tola_1090), UniProt C4LDC0, EC 6.3.1.21
  N(1)-(5-phospho-beta-D-ribosyl)glycinamide + formate + ATP => N(2)-formyl-N(1)-(5-phospho-beta-D-ribosyl)glycinamide + ADP + phosphate + H(+) [RHEA:24829]
  Function: Involved in the de novo purine biosynthesis. Catalyzes the transfer of formate to 5-phospho-ribosyl-glycinamide (GAR), producing 5-phospho-ribosyl-N-formylglycinamide (FGAR). Formate is provided by PurU via hydrolysis of 10-formyl-tetrahydrofolate.
  Evidence for the pathway: by sequence model

Sub-pathway: 5-amino-1-(5-phospho-D-ribosyl)imidazole from N(2)-formyl-N(1)-(5-phospho-D-ribosyl)glycinamide
Step 2 of 2: Phosphoribosylformylglycinamidine cyclo-ligase, gene purM (Tola_0916), UniProt C4LC65, EC 6.3.3.1
  2-formamido-N(1)-(5-O-phospho-beta-D-ribosyl)acetamidine + ATP = 5-amino-1-(5-phospho-beta-D-ribosyl)imidazole + ADP + phosphate + H(+) [RHEA:23032]
  Location: Cytoplasm
  Evidence for the pathway: by sequence model

Pathway: IMP biosynthesis via de novo pathway (purine metabolism) in Tolumonas auensis (strain DSM 9187 / NBRC 110442 / TA 4).
